II3NeuGc-Gg3
KEGG glycan G03059
Also called: (Gal)1 (GalNAc)1 (Glc)1 (Neu5Gc)1

Properties
Mass: 852.8
Composition: (Gal)1 (GalNAc)1 (Glc)1 (Neu5Gc)1

Cross-references
CCSD
GlyTouCan: G18221CF
JCGGDB: JCGG-STR009930
